KALRN
Organism: Homo sapiens
Identifier: O60229
Protein name: Kalirin

Regulation collected from pathway and interaction resources:
- CDK5 (Cyclin-dependent kinase 5) activates KALRN [SIGNOR; PMID 18628310]
- MAPK6 (Mitogen-activated protein kinase 6) activates KALRN [SIGNOR; PMID 22508986]
- MAPKAPK5 (MAP kinase-activated protein kinase 5) activates KALRN [PhosphoSite, SIGNOR, iPTMnet; PMID 22508986]
- AR (Androgen receptor) regulates transcription of KALRN [HOCOMOCO, HTRIdb, ReMap, DoRothEA confidence C; PMID 20610535]
- FOXP3 (Forkhead box protein P3) regulates transcription of KALRN [HTRIdb; PMID 20554955]
- Phosphorylation at Ser487 by MAPKAPK5 [PhosphoSite, SIGNOR; PMID 22508986]

Intercellular roles and location: intracellular, receptor